Possible Homo sapiens genes, matched automatically to the figure's text: TF, CP, SLC3A2, PRNP, PCBP2, STEAP3, GPX4, NCOA4, ADA

Caption: The KEGG map of ferroptosis pathway The KEGG map shows metabolic, signaling, and molecular interaction networks. The red dot represents the differential metabolite.
Paper: Untargeted Metabolomic Profiling of Liver in a Chronic Intermittent Hypoxia Mouse Model. Li-Da Chen, et al. Front Physiol. 2021;12:701035. PMC8298499, F6
Pathway figure: Untargeted Metabolomic Profiling of Liver in a Chronic Intermittent Hypoxia Mouse Model
